bistratene A
Homo sapiens, Comparative Toxicogenomics Database, MeSH C059975

Bistratene A results in increased activity of protein:
- PRKCD (PMID 16178010)

Interactions in context:
- [Tretinoin co-treated with bistratene A] results in increased activity of STS protein (PMID 16178010)
